Glycogen biosynthesis in Geobacillus thermodenitrificans (strain NG80-2)

Class: Glycan biosynthesis

Member: Glycogen synthase, gene glgA (GTNG_2779), UniProt A4IS20, EC 2.4.1.21
  [(1->4)-alpha-D-glucosyl](n) + ADP-alpha-D-glucose = [(1->4)-alpha-D-glucosyl](n+1) + ADP + H(+) [RHEA:18189]
  Function: Synthesizes alpha-1,4-glucan chains using ADP-glucose.
  Evidence for the pathway: by sequence model
Member: Glucose-1-phosphate adenylyltransferase, gene glgC (GTNG_2781), UniProt A4IS22, EC 2.7.7.27
  alpha-D-glucose 1-phosphate + ATP + H(+) = ADP-alpha-D-glucose + diphosphate [RHEA:12120]
  Function: Involved in the biosynthesis of ADP-glucose, a building block required for the elongation reactions to produce glycogen. Catalyzes the reaction between ATP and alpha-D-glucose 1-phosphate (G1P) to produce pyrophosphate and ADP-Glc.
  Evidence for the pathway: by sequence model
